Possible Homo sapiens genes, matched automatically to the figure's text: PDK1, TSC1, RICTOR

Caption: Pathway Protection Loop. Pathway Protection Loop (solid lines indicate active interactions; dashed lines indicate inhibited effects): 1) an activated pathway is host of one or more intragenic miRNAs that are therefore co-expressed with the pathway; 2) the pathway miRNAs target one or more PATF; 3) the down-regulated PATFs down-regulate the corresponding PAGs; 4) the down-regulated PAGs are not able to express the Antagonist miRNAs; 5) the down-regulation of the pathway genes by the Antagonist miRNAs is prevented.
Paper: A systematic analysis of a mi-RNA inter-pathway regulatory motif. Stefano Di Carlo, et al. J Clin Bioinforma. 2013;3:20-20. PMC3875894, F1
Pathway figure: Pathway Protection Loop
